Reaction: H2O + Parathion <-> p-Nitrophenol + Diethylthiophosphoric acid (SABIO-RK)
Pathways: Aminobenzoate degradation; Microbial metabolism in diverse environments
KEGG Reaction: R05421